epcoritamab
Type: antibody, approved drug

Targets:
1. CD20 (membrane-spanning 4-domains, subfamily A, member 1) [MS4A1] (antibody, binding; human; PMID 31981978)
2. CD3e [CD3E] (antibody, binding; human; PMID 31981978)